Relations of Homo sapiens SUGT1P3 in Comparative Toxicogenomics Database, through Pathway Commons

SUGT1P3 is affected by acetylsalicylic acid [PMID 11906190]; acrylamide [PMID 32763439]; aflatoxin B1 [PMID 27153756]; aristolochic acid A [PMID 33212167]; benzo[a]pyrene [PMID 27901495]; bisphenol A [PMID 27685785]; butanal [PMID 26079696]; cyclosporin A [PMID 27989131]; methyl methanesulfonate [PMID 23649840]; pentanal [PMID 26079696]; sunitinib [PMID 31533062]; valproic acid [PMID 29154799].